One subsystem of Recon3D, a genome-scale metabolic model of Homo sapiens: 13 reactions and 2 genes.

- 25-Hydroxyvitamin D3 + H+ + NADPH + O2 -> 24R,25-Dihydroxyvitamin D3 + H2O + NADP+ in the mitochondria. 24R-Vitamin D-25-hydroxylase (D3) (EC 1.14.13.126), encoded by CYP24A1.
- 25-Hydroxyvitamin D2 + H+ + NADPH + O2 -> 1-alpha,25-Dihydroxyvitamin D2 + H2O + NADP+ in the mitochondria. 1-alpha-Vitamin D-25-hydroxylase (D2), encoded by CYP27B1.
- 1-alpha,25-Dihydroxyvitamin D2 + H+ + NADPH + O2 -> 1-alpha,24R,25-Trihydroxyvitamin D2 + H2O + NADP+ in the mitochondria. 1-alpha,24R,25-Vitamin D-hydroxylase (D2), no gene assigned.
- Cholesta-5,7-dien-3beta-ol <-> Previtamin D3 in the cytosol. Previtamin D3 formation, no gene assigned.
- Previtamin D3 <-> Tachysterol 3 in the cytosol. Tachysterol 3 formation, no gene assigned.
- Previtamin D3 <-> Calciol; (+)-Vitamin D3 in the cytosol. Vitamin D3 formation, no gene assigned.
- H+ + NADPH + O2 + Calciol; (+)-Vitamin D3 -> 25-Hydroxyvitamin D3 + H2O + NADP+ in the cytosol. Vitamin D3 25-hydroxylase (EC 1.14.13.159), no gene assigned.
- 25-Hydroxyvitamin D3 + H+ + NADPH + O2 -> 24R,25-Dihydroxyvitamin D3 + H2O + NADP+ in the cytosol. RE2240 (EC 1.14.13.126), no gene assigned.
- 25-Hydroxyvitamin D3 + H+ + NADPH + O2 -> 1-alpha,25-Dihydroxyvitamin D3 + H2O + NADP+ in the cytosol. 1-alpha hydroxylation of 25-hydroxy vitamin D, encoded by CYP27B1.
- 25-Hydroxyvitamin D2 + H+ + NADPH + O2 -> 24R,25-Dihyoxyvitamin D2 + H2O + NADP+ in the mitochondria. 24R-Vitamin D-25-hydroxylase (D2), encoded by CYP24A1.
- 24R,25-Dihyoxyvitamin D2 + H+ + NADPH + O2 -> 1-alpha,24R,25-Trihydroxyvitamin D2 + H2O + NADP+ in the mitochondria. 1-alpha-Vitamin D-24,25-hydroxylase (D2), no gene assigned.
- 25-Hydroxyvitamin D3 + H+ + NADPH + O2 -> 1-alpha,25-Dihydroxyvitamin D3 + H2O + NADP+ in the mitochondria. 1-alpha-Vitamin D-25-hydroxylase (D3), encoded by CYP27B1.
- Cholesta-5,7-dien-3beta-ol -> Calciol; (+)-Vitamin D3 in the cytosol. HMR 2114, no gene assigned.

Genes: CYP24A1, CYP27B1

Subsystem: Vitamin D metabolism